Pathway figure: Gene Set Enrichment Analysis (GSEA) of hub PR-DEGs in JDM
Paper: The Role of Pyroptosis‐Related Gene Signature and Immune Infiltration in Juvenile Dermatomyositis. Weizhou Qiao, et al. Clin Cosmet Investig Dermatol. 2025;18(NA). PMC11727505, F7
Automatic matches of the figure's words to Homo sapiens gene names (unchecked): CYCS, XIAP, TXNL1, SLA, SLMAP, RBM8A, TNFRSF19, ACP5, CD40LG, TRAF2, TRRAP, TDRD7, SCYL1

Caption: Gene Set Enrichment Analysis (GSEA) of hub PR-DEGs in JDM. (A–D) GSEA plots showing enriched KEGG pathways in high expression groups of CASP1 (A), PYCARD (B), NOD2 (C), and IRF1 (D). (E) Representative KEGG pathway diagram of the NOD-like receptor signaling pathway, with upregulated hub PR-DEGs highlighted in red
